Type: synthetic organic

Targets:
farnesyl diphosphate synthase [FDPS] (inhibitor, inhibition; pKi 7.4; human; PMID 18327899)
farnesyl diphosphate synthase [FDPS] (inhibitor, inhibition; pKi 4.5; human; PMID 18327899)

Ligand: diphosphoric acid